Ortholog: solute carrier family 12 (potassium/chloride transporters), member 8
KEGG ortholog K14428
Symbol: SLC12A8, CCC9

Functional classification
- KEGG Orthology (KO) > Brite Hierarchies > Protein families: signaling and cellular processes > Transporters
- Transporters > Solute Carrier Family (SLC) > SLC12: Electroneutral cation-coupled Cl cotransporter

Genes in model organisms
- Homo sapiens (human): SLC12A8
- Mus musculus (house mouse): Slc12a8
- Drosophila melanogaster (fruit fly): CG12773
- Caenorhabditis elegans (nematode): F10E7.9
- Rattus norvegicus (rat): Slc12a8
- Danio rerio (zebrafish): slc12a8

Cross-references
- TC: 2.A.30

References
- Hebert SC et al. Molecular physiology of cation-coupled Cl- cotransport: the SLC12 family. Pflugers Arch 447:580-93 (2004) doi:10.1007/s00424-003-1066-3
